Phosphorylation of ARM

Organism: Drosophila melanogaster
Source: Reactome R-DME-209396

Parent pathway: Assembly of the 'destruction complex'

Spatzle (SPZ) dimer binding leads to Toll (TL) receptor homodimerisation and activation.
Evidence (PubMed): 15473860, 15041171, 16520547

Steps in order:

Step 1. Phosphorylation of ARM by CKIalpha
Armadillo (ARM) is primed for phosphorylation by CKIalpha at Ser56.
Inputs: ATP + ARM:Phospho (3 sites) AXN:Phospho (6 sites) APC:PP2A:CKIalpha:DCO:SGG
Outputs: Phospho ARM:Phospho (3 sites) AXN:Phospho (6 sites) APC:PP2A:CKIalpha:DCO:SGG + ADP
Takes place in: cytosol
Catalysed by: ARM:Phospho (3 sites) AXN:Phospho (6 sites) APC:PP2A:CKIalpha:DCO:SGG, protein serine/threonine kinase activity (active unit: CKIalpha) (EC 2.7.11.-)
Where:
  ARM:Phospho (3 sites) AXN:Phospho (6 sites) APC:PP2A:CKIalpha:DCO:SGG = complex of SGG, ARM, Phospho (6 sites) APC, Phospho (3 sites) AXN, PP2A, DCO, CKIalpha
  Phospho (6 sites) APC = any of Phospho (6 sites) APC, Phospho (6 sites) APC2
  Phospho (6 sites) APC2: with 6 x phosphorylated residue
  Phospho (3 sites) AXN: with O-phospho-L-serine at 529, O-phospho-L-threonine at 517, O-phospho-L-serine at 522
  PP2A = complex of PP2A-29B, MTS, TWS
  Phospho ARM:Phospho (3 sites) AXN:Phospho (6 sites) APC:PP2A:CKIalpha:DCO:SGG = complex of SGG, Phospho (6 sites) APC, Phospho (3 sites) AXN, PP2A, DCO, CKIalpha, Phospho ARM
  Phospho ARM: with O-phospho-L-serine at 56
Evidence (PubMed): 14966281, 11955436, 12000790, 11927557
Follows, from another pathway: ARM binds to APC and AXN in the 'destruction complex' (in Assembly of the 'destruction complex')
Next: step 2

Step 2. Further phosphorylation of ARM by SGG
Phosphorylation of bound Armadillo (ARM) at Ser44, Ser48, and Thr52 by Shaggy (SGG) occurs.
Inputs: 3 ATP + Phospho ARM:Phospho (3 sites) AXN:Phospho (6 sites) APC:PP2A:CKIalpha:DCO:SGG
Outputs: 3 ADP + Phospho (4 sites) ARM:Phospho (3 sites) AXN:Phospho (6 sites) APC:PP2A:CKIalpha:DCO:SGG
Takes place in: cytosol
Catalysed by: Phospho ARM:Phospho (3 sites) AXN:Phospho (6 sites) APC:PP2A:CKIalpha:DCO:SGG, protein serine/threonine kinase activity (active unit: SGG) (EC 2.7.11.-)
Where:
  Phospho (4 sites) ARM:Phospho (3 sites) AXN:Phospho (6 sites) APC:PP2A:CKIalpha:DCO:SGG = complex of SGG, Phospho (6 sites) APC, Phospho (3 sites) AXN, Phospho (4 sites) ARM, PP2A, DCO, CKIalpha
  Phospho (4 sites) ARM: with O-phospho-L-serine at 44, O-phospho-L-serine at 48, O-phospho-L-threonine at 52, O-phospho-L-serine at 56
Evidence (PubMed): 14966281, 11955436, 12000790, 11927557
Leads on, in another pathway, to: Membrane recruitment of DSH to FZ and AXN to phosphorylated ARR (in Recruitment of the 'destruction complex' to the receptor complex, the degradation of AXN and release of ARM); SLMB binds to phosphorylated ARM to form the 'destruction complex' (in Ubiquitination and degradation of phosphorylated ARM)

Genes (10): Apc, Apc2, Axn, CkIalpha, Pp2A-29B, arm, dco, mts, sgg, tws